Regulon: gadE regulon
Species: Escherichia coli K-12 MG1655
Database: CoryneRegNet 7
Regulator gene: b3512, DNA-binding transcriptional activator GadE

Activated targets (31):
Operon starting at b0432
  - cyoA (b0432), cytochrome bo3 subunit 2: experimental (RegulonDB)
  - cyoD (b0429), cytochrome bo3 subunit 4: experimental (RegulonDB)
  - cyoB (b0431), cytochrome bo3 subunit 1: experimental (RegulonDB)
  - cyoE (b0428), heme O synthase: experimental (RegulonDB)
  - cyoC (b0430), cytochrome bo3 subunit 3: experimental (RegulonDB)
Operon starting at b3212
  - gltB (b3212), glutamate synthase subunit GltB: experimental (RegulonDB)
  - gltD (b3213), glutamate synthase subunit GltD: experimental (RegulonDB)
  - gltF (b3214), periplasmic protein GltF: experimental (RegulonDB)
Operon starting at b3506
  - dctR (b3507), putative DNA-binding transcriptional regulator DctR: experimental (RegulonDB)
  - slp (b3506), starvation lipoprotein: experimental (RegulonDB)
Operon starting at b1493
  - gadC (b1492), L-glutamate:4-aminobutyrate antiporter: experimental (RegulonDB)
  - gadB (b1493), glutamate decarboxylase B: site TTTAAATAACAAAATCCTAA, experimental (RegulonDB)
Operon starting at b3512
  - mdtE (b3513), multidrug efflux pump membrane fusion protein MdtE: experimental (RegulonDB)
  - gadE (b3512), DNA-binding transcriptional activator GadE: site ATAGGCGTTTACTATATTGA and CAAGGATGTAAATAATGAAA and CTTTTTGTTTGCTATTTACA, experimental (RegulonDB)
  - mdtF (b3514), multidrug efflux pump RND permease MdtF: experimental (RegulonDB)
- aslB (b3800), putative anaerobic sulfatase maturation enzyme AslB: experimental (RegulonDB)
- fliC (b1923), flagellar filament structural protein: experimental (RegulonDB)
- hdeD (b3511), acid-resistance membrane protein: site TTAGGAAATTTTTATTAAAT, experimental (RegulonDB)
- purA (b4177), adenylosuccinate synthetase: experimental (RegulonDB)
Operon starting at b3510
  - yhiD (b3508), inner membrane protein YhiD: experimental (RegulonDB)
  - hdeB (b3509), periplasmic acid stress chaperone HdeB: experimental (RegulonDB)
  - hdeA (b3510), periplasmic acid stress chaperone HdeA: site ATTTAATAAAAATTTCCTAA, experimental (RegulonDB)
Operon starting at b4132
  - cadA (b4131), lysine decarboxylase 1: experimental (RegulonDB)
  - cadB (b4132), lysine:cadaverine antiporter: experimental (RegulonDB)
- gnd (b2029), 6-phosphogluconate dehydrogenase, decarboxylating: experimental (RegulonDB)
- lrp (b0889), DNA-binding transcriptional dual regulator Lrp: experimental (RegulonDB)
Operon starting at b3517
  - gadX (b3516), DNA-binding transcriptional dual regulator GadX: experimental (RegulonDB)
  - gadA (b3517), glutamate decarboxylase A: site TTTAAATAACAAAATCCTAA, experimental (RegulonDB)
- rcsA (b1951), DNA-binding transcriptional activator RcsA: experimental (RegulonDB)
- adiC (b4115), arginine:agmatine antiporter: experimental (RegulonDB)
- yhiM (b3491), inner membrane protein YhiM: experimental (RegulonDB)
